# HLTF
Organism: Homo sapiens

Complexes listed under this subunit:
1. ANXA2 x2, HLTF x2 [PDB; PDB:4hrh]
2. HLTF x4 [PDB; PDB:5bnh, PDB:4xzg, PDB:4s0n]
3. SMARCA3 - Annexin A2 - S100-A10 complex: ANXA2 x2, S100A10 x2, HLTF x2 [ComplexPortal; PMID 9886297, 11917092, 14755292, 3126079; PDB:1bt6, PDB:1a4p, PDB:4hrg, PDB:4hre, PDB:4hrh]